A biochemical reaction

## Equation
Coenzyme M 7-mercaptoheptanoylthreonine-phosphate heterodisulfide + Dihydromethanophenazine <=> Coenzyme B + Coenzyme M + Methanophenazine

## Compounds
* Coenzyme M (C03576, C2H6O3S2)
* Coenzyme B (C04628, C11H22NO7PS)
* Coenzyme M 7-mercaptoheptanoylthreonine-phosphate heterodisulfide (C04832, C13H26NO10PS3)
* Methanophenazine (C11903, C37H50N2O)
* Dihydromethanophenazine (C11904, C37H52N2O)

## Substrate-product pairs
* Coenzyme M / Coenzyme M 7-mercaptoheptanoylthreonine-phosphate heterodisulfide (RC00011)
* Coenzyme B / Coenzyme M 7-mercaptoheptanoylthreonine-phosphate heterodisulfide (RC00011)
* Methanophenazine / Dihydromethanophenazine (RC02502)

## Pathways
* Methane metabolism (map00680)
* Metabolic pathways (map01100)
* Microbial metabolism in diverse environments (map01120)
* Carbon metabolism (map01200)

## Modules
* Methanogenesis, methanol => methane (M00356)
* Methanogenesis, acetate => methane (M00357)
* Methanogenesis, methylamine/dimethylamine/trimethylamine => methane (M00563)
* Methanogenesis, CO2 => methane (M00567)

Name of this reaction: coenzyme B:coenzyme M:methanophenazine oxidoreductase
KEGG reaction R04540

## Enzymes
* dihydromethanophenazine:CoB-CoM heterodisulfide reductase (EC 1.8.98.1)

## Orthologs
* heterodisulfide reductase subunit D (hdrD, K08264)
* heterodisulfide reductase subunit E (hdrE, K08265)

## Cross-references
* RHEA: 18088
